EC 1.14.19.61: dihydrorhizobitoxine desaturase (BRENDA)
Reaction: dihydrorhizobitoxine + 2 reduced ferredoxin [iron-sulfur] cluster + O2 + 2 H+ = rhizobitoxine + 2 oxidized ferredoxin [iron-sulfur] cluster + 2 H2O
Class: Oxidoreductases > Acting on paired donors, with incorporation or reduction of molecular oxygen > With oxidation of a pair of donors resulting in the reduction of O2 to two molecules of water
Synonyms: rtxC
MetaCyc pathways: rhizobitoxine biosynthesis

Yasuta, T.; Okazaki, S.; Mitsui, H.; Yuhashi, K.; Ezura, H.; Minamisawa, K. DNA sequence and mutational analysis of rhizobitoxine biosynthesis genes in Bradyrhizobium elkanii (2001), Appl. Environ. Microbiol., 67, 4999-5009 .
Organisms: Bradyrhizobium elkanii
Protein: rtxC (Q93HS4)
Natural substrates and products: dihydrorhizobitoxine + 2 reduced ferredoxin [iron-sulfur] cluster + O2 + 2 H+ -> rhizobitoxine + 2 oxidized ferredoxin [iron-sulfur] cluster + 2 H2O
Function: physiological function (RtxA and rRxC are necessary for rhizobitoxine production. RtxA is responsible for serinol formation and dihydrorhizobitoxine biosynthesis. RtxC encodes dihydrorhizobitoxine desaturase for the final step of rhizobitoxine production. An insertional mutant of rtxC produces serinol and dihydrorhizobitoxine but no rhizobitoxine)
Names used: rtxC

Okazaki, S.; Sugawara, M.; Minamisawa, K. Bradyrhizobium elkanii rtxC gene is required for expression of symbiotic phenotypes in the final step of rhizobitoxine biosynthesis (2004), Appl. Environ. Microbiol., 70, 535-541 .
Organisms: Bradyrhizobium elkanii, Bradyrhizobium elkanii USDA 94
Protein: rtxC (Q93HS4) [Bradyrhizobium elkanii, Bradyrhizobium elkanii USDA 94]
Function: physiological function (a gene disruption mutant produces serinol and dihydrorhizobitoxine but no rhizobitoxine, both in culture and in planta. Contrary to wild-type, Glycine max inoculated with a mutant strain shows no foliar chlorosis. The mutants shows significantly less nodulation competitiveness than the wild-type strain on Macroptilium atropurpureum. Rhizobitoxine production correlates with the amount of RtxC transcript) [Bradyrhizobium elkanii]